N-coumaroyltyramine
Homo sapiens, Comparative Toxicogenomics Database, MeSH C454112

N-coumaroyltyramine results in decreased activity of protein:
- EGFR (PMID 11944930)

Effects on cell and tissue processes:
- N-coumaroyltyramine results in increased mitotic S phase, in Jurkat Cells (PMID 11944930)
